Pathway: phosphatidylethanolamine biosynthesis
Organism: Francisella tularensis subsp. novicida (strain ATCC 15482 / CCUG 33449 / U112)

Class: Phospholipid metabolism

Sub-pathway: phosphatidylethanolamine from CDP-diacylglycerol
Step 2 of 2: Phosphatidylserine decarboxylase proenzyme, gene psd (FTN_0481), UniProt A0Q562, EC 4.1.1.65
  a 1,2-diacyl-sn-glycero-3-phospho-L-serine + H(+) = a 1,2-diacyl-sn-glycero-3-phosphoethanolamine + CO2 [RHEA:20828]
  Cofactors: pyruvate
  Location: Cell membrane; Peripheral membrane protein
  Function: Catalyzes the formation of phosphatidylethanolamine (PtdEtn) from phosphatidylserine (PtdSer).
  Evidence for the pathway: by sequence model
